# Autophagy-related protein 18 (gene ATG18, UniProt A6QTX7, HMDBP14046)

Organism: Histoplasma mississippiense
Specific function: The PI(3,5)P2 regulatory complex regulates both the synthesis and turnover of phosphatidylinositol 3,5-bisphosphate (PtdIns(3,5)P2). Necessary for proper vacuole morphology. Plays an important role in osmotically-induced vacuole fragmentation. Required for cytoplasm to vacuole transport (Cvt) vesicle formation, pexophagy and starvation-induced autophagy. Involved in correct ATG9 trafficking to the pre-autophagosomal structure. Might also be involved in premeiotic DNA replication (By similarity).

## Pathways
Autophagy - other (map04136); Autophagy - yeast (map04138)

## Associated metabolites
PI(3,5)P2

## Gene Ontology
Biological process: protein transport; autophagy
Cellular component: phagophore assembly site membrane; endosome membrane; vacuolar membrane

## References
PMID 19717792